Reaction: H2O + (S)-3-Hydroxyisobutyryl-CoA <-> Coenzyme A + (S)-3-Hydroxyisobutyrate (SABIO-RK)

Homo sapiens: 3-hydroxyisobutyryl-CoA hydrolase (EC 3.1.2.4), HIBCH (Q6NVY1). Source: The valine catabolic pathway in human liver: effect of cirrhosis on enzyme activities (PMID 8938168).
  (S)-3-Hydroxyisobutyryl-CoA + H2O => (S)-3-Hydroxyisobutyrate + Coenzyme A; tissue cyrrhotic liver
  (S)-3-Hydroxyisobutyryl-CoA + H2O => (S)-3-Hydroxyisobutyrate + Coenzyme A; tissue liver
Rattus norvegicus: 3-hydroxyisobutyryl-CoA hydrolase (EC 3.1.2.4).
  H2O + (S)-3-Hydroxyisobutyryl-CoA => Coenzyme A + (S)-3-Hydroxyisobutyrate; rate law Michaelis-Menten; pH 8, 30 °C; Vmax 0.007383 ± 5e-05 mol s^-1 g^-1, concentration(unknown compound) 1.1e-05 mg/ml, Km((S)-3-Hydroxyisobutyryl-CoA) 6e-06 ± 2e-07 M, kcat 266 s^-1
  (S)-3-Hydroxyisobutyryl-CoA + H2O => (S)-3-Hydroxyisobutyrate + Coenzyme A; rate law Competitive inhibition; pH 8, 30 °C; Ki(3-Hydroxybutanoyl-CoA) 0.00014 M
  H2O + (S)-3-Hydroxyisobutyryl-CoA => Coenzyme A + (S)-3-Hydroxyisobutyrate; rate law Competitive inhibition; pH 8, 30 °C; Ki(Acetoacetyl-CoA) 0.00012 M
  (S)-3-Hydroxyisobutyryl-CoA + H2O => Coenzyme A + (S)-3-Hydroxyisobutyrate; rate law Competitive inhibition; pH 8, 30 °C; Ki(2-Methylmalonyl-CoA) 0.00226 M
  (S)-3-Hydroxyisobutyryl-CoA + H2O => Coenzyme A + (S)-3-Hydroxyisobutyrate; rate law Competitive inhibition; pH 8, 30 °C; Ki(2-Methylpropanoyl-CoA) 0.00119 M
  (S)-3-Hydroxyisobutyryl-CoA + H2O => (S)-3-Hydroxyisobutyrate + Coenzyme A; rate law Competitive inhibition; pH 8, 30 °C; Ki(Malonyl-CoA) 0.0016 M
  (S)-3-Hydroxyisobutyryl-CoA + H2O => (S)-3-Hydroxyisobutyrate + Coenzyme A; rate law Competitive inhibition; pH 8, 30 °C; Ki(Acetyl-CoA) 0.00261 M
  (S)-3-Hydroxyisobutyryl-CoA + H2O => Coenzyme A + (S)-3-Hydroxyisobutyrate; rate law Competitive inhibition; pH 8, 30 °C; Ki(Propanoyl-CoA) 0.00083 M
  H2O + (S)-3-Hydroxyisobutyryl-CoA => (S)-3-Hydroxyisobutyrate + Coenzyme A; rate law Competitive inhibition; pH 8, 30 °C; Ki(n-Valeryl-CoA) 0.00072 M